Functional roles, each with the reactions it catalyses.

Ribulose-phosphate 3-epimerase (EC 5.1.3.1)
  rxn01116: D-Ribulose5-phosphate <=> D-Xylulose5-phosphate
Cytochrome d ubiquinol oxidase subunit II (EC 1.10.3.-)
  rxn10113: 0.5 O2 [inside] + 2.5 H+ [inside] + Ubiquinol-8 [inside] => H2O [inside] + 2.5 H+ [outside] + Ubiquinone-8 [inside]
  rxn10806: 0.5 O2 [inside] + 2 H+ [inside] + Menaquinol 8 [inside] => H2O [inside] + 2 H+ [outside] + Menaquinone 8 [inside]
Methionyl-tRNA formyltransferase (EC 2.1.2.9)
  rxn13782: (nothing) <=> Protein biosynthesis
DNA topoisomerase I (EC 5.99.1.2)
  rxn13783: (nothing) <=> DNA replication
Helicase PriA essential for oriC/DnaA-independent DNA replication
  rxn13783: (nothing) <=> DNA replication
Trk system potassium uptake protein trkA
  rxn05596: H+ [outside] + K+ [inside] <=> H+ [inside] + K+ [outside]

These steps belong to the SEED subsystem Conserved gene cluster associated with Met-tRNA formyltransferase.
Class: Clustering-based subsystems